Peptidoglycan biosynthesis in Myxococcus xanthus (strain DK1622)

Class: Cell wall biogenesis

Member: Phospho-N-acetylmuramoyl-pentapeptide-transferase, gene mraY (MXAN_5607), UniProt Q1D0S7, EC 2.7.8.13
  UDP-N-acetyl-alpha-D-muramoyl-L-alanyl-gamma-D-glutamyl-meso-2,6-diaminopimeloyl-D-alanyl-D-alanine + di-trans,octa-cis-undecaprenyl phosphate = di-trans,octa-cis-undecaprenyl diphospho-N-acetyl-alpha-D-muramoyl-L-alanyl-D-glutamyl-meso-2,6-diaminopimeloyl-D-alanyl-D-alanine + UMP [RHEA:28386]
  Cofactors: Mg(2+)
  Location: Cell inner membrane; Multi-pass membrane protein
  Function: Catalyzes the initial step of the lipid cycle reactions in the biosynthesis of the cell wall peptidoglycan: transfers peptidoglycan precursor phospho-MurNAc-pentapeptide from UDP-MurNAc-pentapeptide onto the lipid carrier undecaprenyl phosphate, yielding undecaprenyl-pyrophosphoryl-MurNAc-pentapeptide, known as lipid I.
  Evidence for the pathway: by sequence model
Member: UDP-N-acetylglucosamine 1-carboxyvinyltransferase, gene murA (MXAN_4909), UniProt Q1D2Q7, EC 2.5.1.7
  phosphoenolpyruvate + UDP-N-acetyl-alpha-D-glucosamine = UDP-N-acetyl-3-O-(1-carboxyvinyl)-alpha-D-glucosamine + phosphate [RHEA:18681]
  Location: Cytoplasm
  Function: Cell wall formation. Adds enolpyruvyl to UDP-N-acetylglucosamine.
  Evidence for the pathway: by sequence model
Member: UDP-N-acetylenolpyruvoylglucosamine reductase, gene murB (MXAN_5602), UniProt Q1D0T2, EC 1.3.1.98
  UDP-N-acetyl-alpha-D-muramate + NADP(+) = UDP-N-acetyl-3-O-(1-carboxyvinyl)-alpha-D-glucosamine + NADPH + H(+) [RHEA:12248]
  Cofactors: FAD
  Location: Cytoplasm
  Function: Cell wall formation.
  Evidence for the pathway: by sequence model
Member: UDP-N-acetylmuramate--L-alanine ligase, gene murC (MXAN_5603), UniProt Q1D0T1, EC 6.3.2.8
  UDP-N-acetyl-alpha-D-muramate + L-alanine + ATP = UDP-N-acetyl-alpha-D-muramoyl-L-alanine + ADP + phosphate + H(+) [RHEA:23372]
  Location: Cytoplasm
  Function: Cell wall formation.
  Evidence for the pathway: by sequence model
Member: UDP-N-acetylmuramoylalanine--D-glutamate ligase, gene murD (MXAN_5606), UniProt Q1D0S8, EC 6.3.2.9
  UDP-N-acetyl-alpha-D-muramoyl-L-alanine + D-glutamate + ATP = UDP-N-acetyl-alpha-D-muramoyl-L-alanyl-D-glutamate + ADP + phosphate + H(+) [RHEA:16429]
  Location: Cytoplasm
  Function: Cell wall formation. Catalyzes the addition of glutamate to the nucleotide precursor UDP-N-acetylmuramoyl-L-alanine (UMA).
  Evidence for the pathway: by sequence model
Member: UDP-N-acetylglucosamine--N-acetylmuramyl-(pentapeptide) pyrophosphoryl-undecaprenol N-acetylglucosamine transferase, gene murG (MXAN_5604), UniProt Q1D0T0, EC 2.4.1.227
  di-trans,octa-cis-undecaprenyl diphospho-N-acetyl-alpha-D-muramoyl-L-alanyl-D-glutamyl-meso-2,6-diaminopimeloyl-D-alanyl-D-alanine + UDP-N-acetyl-alpha-D-glucosamine = di-trans,octa-cis-undecaprenyl diphospho-[N-acetyl-alpha-D-glucosaminyl-(1->4)]-N-acetyl-alpha-D-muramoyl-L-alanyl-D-glutamyl-meso-2,6-diaminopimeloyl-D-alanyl-D-alanine + UDP + H(+) [RHEA:31227]
  Location: Cell inner membrane; Peripheral membrane protein; Cytoplasmic side
  Evidence for the pathway: by sequence model
